Relations of Homo sapiens SEC23B in PhosphoSitePlus, through Pathway Commons

SEC23B has its phosphorylation controlled by ULK1 [PMID 30596474].